Pathway figure: The proposed mechanism by which behavioral information is encoded into serotonergic signaling relayed to the SCN (and possibly the IGL)
Paper: Midbrain Raphe Modulation of Nonphotic Circadian Clock Resetting and 5-HT Release in the Mammalian Suprachiasmatic Nucleus. J. David Glass, et al. J Neurosci. 2003 Aug 20;23(20):7451-7460. PMC6740771, F9

Caption: The proposed mechanism by which behavioral information is encoded into serotonergic signaling relayed to the SCN (and possibly the IGL). This model is based on the present findings that (1) DRN-mediated SCN 5-HT release induced by electrical stimulation, GABA antagonist microinjection, or behavioral activation is blocked by intra-DRN or intra-MRN administration of 5-HT7 receptor antagonists, indicating that the DRN communicates to the SCN via a 5-HT7-sensitive multisynaptic DRN→MRN→SCN pathway. DRN-stimulated SCN 5-HT release is blocked by intra-MRN injected 5-HT7 antagonists, indicating that the MRN is a critical component of this pathway. (2) Intra-DRN or MRN injection of GABAA antagonist bicuculline stimulate SCN 5-HT release, indicating that raphe activity is tonically suppressed by GABAA receptor activation. (3) Intra-MRN injection of bicuculline and the GABAB antagonist 2-hydroxysaclofen (data not shown) equally stimulate SCN 5-HT release, indicating that MRN GABAB and GABAA receptors regulate SCN 5-HT release. (4) Electrical DRN stimulation induces 5-HT release in the MRN. This model proposes that behavioral activation suppresses the activity of GABA (1) neurons that tonically inhibit DRN 5-HT (1) neurons (and may also directly activate these 5-HT neurons). The 5-HT (1) neurons, when activated, inhibit DRN and MRN GABA (2 and 3) neurons that tonically suppress MRN 5-HT (2) neurons expressing both GABAA and GABAB receptors. Output from the stimulated 5-HT (1) neurons may also induce release of 5-HT in the IGL. The ensuing activation of the MRN 5-HT (2) neurons causes release of 5-HT from SCN terminals, according to the strength of the behavioral stimulus. This scheme does not rule out the possibility that behavior could also directly stimulate MRN activity. 5-HT7 R, 5-HT7 receptor; GABAA R, GABAA receptor; GABAB R, GABAB receptor; -, inhibition; +, activation.
